Ddr2 (MGI:MGI:1345277)
Organism: Mus musculus
Type: Gene Ontology causal activity model

Annotated activities:
- Ddr2 has collagen binding [direct assay: PMID 16806867]
- Ddr2 acts causally upstream of or within cell surface receptor protein tyrosine kinase signaling pathway [direct assay: PMID 11723120]
- Ddr2 acts causally upstream of or within protein autophosphorylation [direct assay: PMID 16806867]
- Ddr2 acts causally upstream of or within positive regulation of cell population proliferation [mutant phenotype: PMID 11723120]